Pathway figure: Glucose deprivation in cancer cells activates UPR following HBP flux reduction
Paper: Glucose starvation induces cell death in K-ras-transformed cells by interfering with the hexosamine biosynthesis pathway and activating the unfolded protein response. R Palorini, et al. Cell Death Dis. 2013 Jul;4(7):e732. PMC3730427, F8
Candidate Homo sapiens genes, from OCR of the figure and alias matching: ATF6, EIF2S1, XBP1, ATF4, BCL2

Caption: Glucose deprivation in cancer cells activates UPR following HBP flux reduction. Proteins are represented by a colored rectangle; in particular, the external rectangle represents normal cell data and the internal rectangle transformed cell data. Similarly, each mRNA has been represented by a colored ellipse, in which the external ellipse represents normal cell data and the internal ellipse transformed cell data. Changes in protein and gene expression levels are represented by a color scale between red (high expression) and blue (low expression); yellow indicates unchanged expression. Levels of ATP, ROS and unfolded proteins in normal (N) and transformed (T) cells (a) are represented by colored boxes. The double-color triangle in a under ER stress indicated the relation between time and intensity of ER stress and effect on cell homeostasis (blue: survival, red: death). (b) Survival processes activated by UPR have been represented as a cascade of events starting from UPR sensors activation (ATF6 cleavage, eIF2a phosphorylation, EIF2S1 gene, by PERK, ATF4 expression and XBP1 splicing from expression upon IRE1 activity) and ending with a list of downstream regulated processes (transcriptional response). (c) The cell death process activated by UPR has been presented as a cascade of events starting from UPR sensor activation (as above) and ending either with a transcriptional response (CHOP, P58IPK, GADD34, ERO1L, TRB3) or a post-translational mechanism (phosphorylation) positively controlling JNK and negatively controlling Bcl-2 proteins. (d) Schematic representation of the transformed cells' survival mechanisms identified in our work. The protective effects of CHX (1, translation inhibition), SP600125 (2, JNK inhibitor), 4-PBA (3, chemical chaperone) and GlcNac (4, HBP substrate) are shown
